Trofinetide (USAN/INN)
KEGG drug D12400
Also called: Daybue (TN)

## Properties
Formula: C13H21N3O6
Exact mass: 315.1430
Mol weight: 315.32

## Efficacy
Neuroprotectant

## Diseases
Rett syndrome

## Classification
Anatomical Therapeutic Chemical (ATC) classification > N NERVOUS SYSTEM > N07 OTHER NERVOUS SYSTEM DRUGS > N07X OTHER NERVOUS SYSTEM DRUGS > N07XX Other nervous system drugs > N07XX24 Trofinetide
USP drug classification > Genetic, Enzyme, or Protein Disorder: Replacement, Modifiers, Treatment > Trofinetide
New drug approvals in the USA [br08319.html] > New molecular entities and new therapeutic biological products
New drug approvals in the USA, Europe and Japan [br08328.html] > Approval dates by FDA, EMA and PMDA

## Comment
Treatment of Rett syndrome
ATC code: N07XX24
Product: D12400<US>

## Cross-references
CAS: 853400-76-7
PubChem: 497620813
